Reaction: UDP (MNXM1102128) + beta-D-Glc-PP-Und (MNXM818882) = UDP-alpha-D-glucose (MNXM1364019) + di-trans,octa-cis-undecaprenyl phosphate (MNXM1372532)
Mass and charge balanced.
Compounds:
- UDP (MNXM1102128; chebi:58223), C9H11N2O12P2, charge -3, SMILES O=C1C=CN([C@@H]2O[C@H](COP(=O)([O-])OP(=O)([O-])[O-])[C@@H](O)[C@H]2O)C(=O)N1
- beta-D-Glc-PP-Und (MNXM818882; metacycM:CPD-20966), C61H100O9P, charge -1, SMILES CC(C)=CCC/C(C)=C/CC/C(C)=C/CC/C(C)=C\CC/C(C)=C\CC/C(C)=C\CC/C(C)=C\CC/C(C)=C\CC/C(C)=C\CC/C(C)=C\CC/C(C)=C\COP(=O)([O-])O[C@@H]1O[C@H](CO)[C@@H](O)[C@H](O)[C@H]1O
- UDP-alpha-D-glucose (MNXM1364019; chebi:58885), C15H22N2O17P2, charge -2, SMILES O=C1C=CN([C@@H]2O[C@H](COP(=O)([O-])OP(=O)([O-])O[C@H]3O[C@H](CO)[C@@H](O)[C@H](O)[C@H]3O)[C@@H](O)[C@H]2O)C(=O)N1
- di-trans,octa-cis-undecaprenyl phosphate (MNXM1372532; chebi:60392), C55H89O4P, charge -2, SMILES CC(C)=CCC/C(C)=C/CC/C(C)=C/CC/C(C)=C\CC/C(C)=C\CC/C(C)=C\CC/C(C)=C\CC/C(C)=C\CC/C(C)=C\CC/C(C)=C\CC/C(C)=C\COP(=O)([O-])[O-]

The same reaction in each source database:
- MetaCyc: UDP-alpha-D-glucose + di-trans,octa-cis-undecaprenyl phosphate => beta-D-Glc-PP-Und + UDP
- ModelSEED: UDP-glucose + H+ + di-trans,poly-cis-Undecaprenyl phosphate = UDP + beta-D-glucosyl ditrans,octacis-undecaprenyl phosphate

Names: phosphopolyprenol glucosyltransferase
EC numbers: 2.4.1.78 (phosphopolyprenol glucosyltransferase)
Source identifiers: MetaCyc 2.4.1.78-RXN, ModelSEED rxn46510
MetaNetX MNXR143750
